Pla2g12b, Esrrg mouse PMID:30922124
Organism: Mus musculus
Type: Gene Ontology causal activity model

Activities in causal order:
1. activity of Pla2g12b [PMID 30922124]
   is causally upstream of or within step 2 (triglyceride metabolic process) [PMID 30922124]

2. triglyceride metabolic process
   occurs in: liver [PMID 30922124]

3. activity of Esrrg [PMID 30922124]
   is causally upstream of or within triglyceride metabolic process [PMID 30922124]

4. activity of Pla2g12b [PMID 30922124]
   is causally upstream of or within step 5 (lipid droplet organization) [PMID 30922124]

5. lipid droplet organization
   occurs in: liver [PMID 30922124]

6. RNA polymerase II cis-regulatory region sequence-specific DNA binding, enabled by Esrrg [PMID 30922124]

Gene products: Esrrg, Pla2g12b